Protein: ZWINT (ZW10 interacting kinetochore protein)
Organism: Homo sapiens
Source: PhosphoSitePlus regulatory sites
Protein type: Cell cycle regulation
UniProt: O95229

Modified sites with a known effect (3):
- S250 phosphorylation: PTRPQEQsTGDTMGR | domain Zwint | function: molecular association, regulation; intracellular localization; phosphorylation | process: cell cycle regulation | protein binding: ZW10 (induced) | note: inhibits phosphorylation of dynein and induces its recruitment with ZW10 to kinetochores, | PMID 21775627
- T251 phosphorylation: TRPQEQStGDTMGRD | domain Zwint | function: molecular association, regulation; intracellular localization; phosphorylation | process: cell cycle regulation | protein binding: ZW10 (induced) | note: inhibits phosphorylation of dynein and induces its recruitment with ZW10 to kinetochores, | PMID 21775627
- S262 phosphorylation: MGRDPGVsFKAVGLQ | domain Zwint | function: molecular association, regulation; intracellular localization; phosphorylation | process: cell cycle regulation | protein binding: ZW10 (induced) | note: inhibits phosphorylation of dynein and induces its recruitment with ZW10 to kinetochores, | PMID 21775627
